Reaction: H2O + NADP+ + 20-CHO-Leukotriene B4 <-> H+ + NADPH + 20-COOH-Leukotriene B4 (SABIO-RK)
MetaNetX Reaction: MNXR134051

Homo sapiens: aldehyde dehydrogenase (NAD+) (EC 1.2.1.3), ALDH3A2 (P51648). Source: Identification of an aldehyde dehydrogenase in the microsomes of human polymorphonuclear leukocytes that metabolizes 20-aldehyde leukotriene B4 (PMID 2549038).
  H2O + 20-CHO-Leukotriene B4 + NADP+ => NADPH + 20-COOH-Leukotriene B4 + H+; tissue polymorphonuclear leukocyte; rate law Michaelis-Menten; pH 6.5, 37 °C; concentration(NADP+) 0.0001 M, concentration(20-CHO-Leukotriene B4) 0 to 4e-06 M, Vmax 9.75e-10 mol s^-1 g^-1, Km(20-CHO-Leukotriene B4) 2.5e-06 M
  H2O + NADP+ + 20-CHO-Leukotriene B4 => NADPH + H+ + 20-COOH-Leukotriene B4; tissue polymorphonuclear leukocyte; rate law Michaelis-Menten; pH 6.5, 37 °C; concentration(20-CHO-Leukotriene B4) 1e-06 M, concentration(NADP+) 0 to 0.0005 M, Km(NADP+) 7.14e-05 M
  NADP+ + 20-CHO-Leukotriene B4 + H2O => NADPH + H+ + 20-COOH-Leukotriene B4; tissue polymorphonuclear leukocyte; rate law Michaelis-Menten; pH 6.5, 37 °C; Km(20-CHO-Leukotriene B4) 2.5e-06 M, Vmax 2.203e-09 mol s^-1 g^-1, concentration(NADP+) 0.0001 M, concentration(20-CHO-Leukotriene B4) 0 to 4e-06 M